probable ring-hydroxylating dioxygenase subunit (PA2083)

Organism: Pseudomonas aeruginosa PAO1
Location: Cytoplasmic
General function: cellular aromatic compound metabolic process, oxidation-reduction process, aromatic compound catabolic process
Specific function: iron ion binding, 2 iron, 2 sulfur cluster binding, oxidoreductase activity, oxidoreductase activity, acting on paired donors, with incorporation or reduction of molecular oxygen, oxidoreductase activity, acting on paired donors, with incorporation or reduction of molecular oxygen, NAD(P)H as one donor, and incorporation of two atoms of oxygen into one donor

Gene Ontology
Function: iron ion binding; 2 iron, 2 sulfur cluster binding; oxidoreductase activity; oxidoreductase activity, acting on paired donors, with incorporation or reduction of molecular oxygen; oxidoreductase activity, acting on paired donors, with incorporation or reduction of molecular oxygen, NAD(P)H as one donor, and incorporation of two atoms of oxygen into one donor
Process: cellular aromatic compound metabolic process; oxidation-reduction process; aromatic compound catabolic process